The Plasma Membrane Organizing Center, Eisosome (Eisosome) Family (TC 8.A.148)

Transporter Classification Database family. Class 8: Accessory Factors Involved in Transport; subclass 8.A: Auxiliary transport proteins. 1 transport systems.

8.A.148.1.1  The Eisosome (MCC) complex in and attached to the plasma membrane, containing at least 6 proteins, excluding the transport proteins that are present within the eisosome (see family description). They are (1) Sur7, (2) Nce2 (Nce201; (TC# 9.A.27.1.1), (3) EIS1, (4) SEG1, (5) PIL1, and Lsp1 in S. cerevisiae (Yang and Kempken 2020).
Example: Eisosome (MCC) of Saccharomyces cerevisiae Sur7, a member of the Claudin family, 302 aas and 4 TMSs, P54003 Nce2 (Nce102; RTG2S2) of 174 aas and 4 TMSs, see also 9.A.27.1.1; Q12207 Eis1, of 843 aas, 0 TMSs, Q05050 Seg1 of 960 aas and 0 TMSs, Q04279 Pil1 of 339 aas and 0 TMSs, P53252 LSP1 OF 341 AAS and 0 TMSs, Q12230
Proteins: SUR7 (P54003) - Protein SUR7 - Saccharomyces cerevisiae (strain ATCC 204508 / S288c) (Baker's yeast) - 4 TMS - Cell membrane / Multi-pass membrane protein; NCE102 (Q12207) - Non-classical export protein 2 - Saccharomyces cerevisiae (strain ATCC 204508 / S288c) (Baker's yeast) - 4 TMS - Membrane / Multi-pass membrane protein; EIS1 (Q05050) - Eisosome protein 1 - Saccharomyces cerevisiae (strain ATCC 204508 / S288c) (Baker's yeast) - Cytoplasmic granule; SEG1 (Q04279) - Eisosome protein SEG1 - Saccharomyces cerevisiae (strain ATCC 204508 / S288c) (Baker's yeast) - Cell membrane / Peripheral membrane protein / Cytoplasmic side; PIL1 (P53252) - Sphingolipid long chain base-responsive protein PIL1 - Saccharomyces cerevisiae (strain ATCC 204508 / S288c) (Baker's yeast) - Lipid droplet; LSP1 (Q12230) - Sphingolipid long chain base-responsive protein LSP1 - Saccharomyces cerevisiae (strain ATCC 204508 / S288c) (Baker's yeast) - Cytoplasm
PMIDs: 8655575, 9169875, 17322287, 16847258
Pfam: PF01284